Reaction: PMF [side 1] + N-acetyl-L-cysteine [side 1] = PMF [side 2] + N-acetyl-L-cysteine [side 2]
Mass and charge balanced. Transport between compartments.
Compounds:
- PMF (MNXM01; mnx:PMF), H, charge 1, SMILES [H+]
- N-acetyl-L-cysteine (MNXM98606; chebi:78236), C5H8NO3S, charge -1, SMILES CC(=O)N[C@@H](CS)C(=O)[O-]

The same reaction in each source database:
- ModelSEED: H+ [outside] + Acetylcysteine [outside] = H+ [inside] + Acetylcysteine [inside]

Names: Acetylcysteine transport via proton symport

Source identifiers: ModelSEED rxn12528
MetaNetX MNXR137052
